Caption: Universal eukaryotic N-linked glycan, GlcNAc2Man9Glc3, is trimmed down to N-GlcNAc2Man8/9 prior to transfer to the cis-Golgi, where mannan synthesis begins with the first addition of α-1,6-Man by Och1. Complex mannan glycans are synthesized downstream by α-1,6-mannosyltransferase complex M-Pol I and II. Mannan branching is then formed by subsequent α-1,2- and α-1,3-mannosyltransferases, before deposition on the cell wall surface. Schematic proportions are not to scale
Paper: Crystal structure of the fungal mannosyltransferase Och1 reveals active site primed for N-glycan binding. Emma T. R. Kelly, et al. PLoS One. 2025;20(7). PMC12312940, F1
Pathway figure: Outer cell wall mannan synthesis pathway in S. cerevisiae, taking place in the yest Golgi apparatus
